Pathway figure: Natural killer (NK) cell activating receptor signaling
Paper: The Molecular Mechanism of Natural Killer Cells Function and Its Importance in Cancer Immunotherapy. Sourav Paul, et al. Front Immunol. 2017;8:1124. PMC5601256, Figure 3
Candidate Homo sapiens genes, from OCR of the figure and alias matching: RAE1, ZAP70, VAV1, SYK, FYN, LCK, GRB2

Caption: Schematic representation of natural killer (NK) cell activating receptor signaling. Interaction of activating receptor NKG2D and Ly49D with their cognate ligand leads to phosphorylation of YINM motif or immunoreceptor tyrosine-based activation motifs (ITAMs) present in the cytoplasmic tails of associated adapter protein such as DAP10 and DAP12. Phosphorylated ITAM or YINM motif recruits Syk/Zap70, PI3K, and Grb2/Vav1/SLP-76 complex. Grb2/Vav1/SLP-76 pathway activation leads to downstream activation of MEK/extracellular signal-regulated kinase (ERK) pathway. Phosphorylated Syk recruits PLC-γ which in turn activates inducible protein-3 (IP-3) and DAG pathway leading to activation of transcription factors NF-κB and NFAT. The net result of this signaling is the release of cytokines and chemokines as well as cytotoxic molecules by the NK cells ().
